Regulon: YwbI regulon
Organism: Bacillus subtilis subsp. subtilis str. 168
Source: RegPrecise 3
Regulator type: Transcription factor
Size: 3 genes in 2 operons
Method: comparative genomics reconstruction; positions are relative to the first gene's start codon
Biological process: Cell wall metabolism
Regulator family: LysR
Regulator locus tag: BSU38310
Regulog: YwbI - Bacillales

Regulated operons:
Operon cidA-ywbG
  Site: ATATATATTTTACCTAT at -60 (score 5.7)
  cidA (BSU38320): Holin-like protein CidA
  ywbG (BSU38330): Anti-holin factor controlling activity of murein hydrolases
Operon ywbI
  Site: ATAGGTAAAATATATAT at -62 (score 5.7)
  ywbI (BSU38310): Transcriptional regulator, LysR family
